ARPC1B: pathway-derived functional interactions
Reactome functional interaction network. Organism: Homo sapiens.

ARPC1B is acted on by [activation, same complex, shared input] ABI1, BRK1, CYFIP2, NCK1, NCKAP1, WASF2, WASL.
ARPC1B is acted on by [activation] ABI2, GAB1, NCK2, PDGFB, PDGFRB, WASF1.
ARPC1B is acted on by [catalysis, same complex, shared input] MYO10.
ARPC1B is acted on by [catalysis, same complex] HTT.
ARPC1B is acted on by [catalysis] SH3GL3.
ARPC1B is functionally linked, without direction, to [same complex, shared input] ACTB, ACTG1, BAIAP2, CDC42, CYFIP1, GRB2, HEL-S-275, ITSN1, MYH2, MYO1C, NCKAP1L, NCKIPSD, RAC1, VCL, WAS, WIPF1, WIPF2, WIPF3.
ARPC1B is functionally linked, without direction, to [same complex] ACTA1, ACTA2, ACTBL2, ACTC1, ACTG2, ACTR2, ACTR3, AP2A1, AP2A2, ARPC1A, ARPC2, ARPC3, ARPC4, ARPC5, HIP1.
ARPC1B is functionally linked, without direction, to [shared input] CD247, CD3G, FCGR1A, FCGR2A, FCGR3A, IGHG1, IGHG2, IGHG3, IGHG4, IGHV, IGHV1-2, IGHV1-46, IGHV1-69, IGHV2-5, IGHV2-70, IGHV3-11, IGHV3-13, IGHV3-23, IGHV3-30, IGHV3-33, IGHV3-48, IGHV3-53, IGHV3-7, IGHV3-9, IGHV4-34, IGHV4-39, IGHV4-59, IGHV7-81, IGKC, IGKV1-12, IGKV1-16, IGKV1-17, IGKV1-33, IGKV1-39, IGKV1-5, IGKV1D-12, IGKV1D-16, IGKV2-29, IGKV2-30, IGKV2D-28, IGKV2D-30, IGKV2D-40, IGKV3-11, IGKV3-15, IGKV3-20, IGKV3D-20, IGKV4-1, IGKV5-2, IGLC1, IGLC2, IGLC3, IGLC6, IGLC7, IGLV, IGLV1-40, IGLV1-44, IGLV1-47, IGLV1-51, IGLV2-11, IGLV2-14, IGLV2-23, IGLV2-8, IGLV3-1, IGLV3-19, IGLV3-21, IGLV3-25, IGLV3-27, IGLV6-57, IGLV7-43, V1-11, V1-13, V1-16, V1-20, V1-3, V1-5, V1-7, V1-9, V2-11, V2-15, V2-17, V2-19, V2-8, V3-2, V3-3, V3-4, V4-1, V4-2, V4-6, V5-1, V5-4, V5-6.